# Pax3-Lef1-Tle4 complex
Organism: Mus musculus
Source: CORUM 5.0

Subunits:
1. Lef1
2. Pax3
3. Tle4